Recapitulation of heart development can provide useful insight for optimizing differentiation protocols
Human Cardiomyogenesis and the Need for Systems Biology Analysis. DA Young, et al. Wiley Interdiscip Rev Syst Biol Med. ;3(6):666-680. PMC3282989, Figure 2

The recapitulation of heart development can provide useful insight for optimizing differentiation protocols. There have been three major families of growth factors that have been identified as being important regulators of cardiac development: the transforming growth factor beta-family (TGFβ) such as BMPs and Activin (), the Wnt family, and the fibroblast growth factor (FGF) family [–]. While these pathways are able to be distinguished from each other, there may be a cooperative interplay between these developmental pathways []. It is becoming evident that there is a temporal and spatial segregation of molecular signals that are required to create the correct environment for cardiac differentiation. The TGFβ, Wnt and FGF families all play an important role on differentiation to any lineage, but are especially important for mesoderm formation. These signals must be delivered at appropriate combinations and timing, and subsequently turned off at the appropriate time to allow for specific differentiation. Addition of BMP4 during embryoid body differentiation was found to induce the development of mesoderm, or Brachyury (T) positive tissue. However, the Wnt/β-catenin signals play a biphasic role in mouse ES differentiation, as these signals must then be inhibited to promote precardiac progenitor formation []. If the signaling is not removed, the cells will instead form Flk-1+ mesoderm that moves toward a hemangioblast lineage []. Using Nodal, or adding Activin A to act as a surrogate for Nodal, enhanced mesendoderm formation, but a careful balance must be achieved, as higher concentrations of Activin A promoted formation of endoderm over mesoderm []. The subsequent addition of BMP 4, in addition to Activin A, is thought to further commit the cells down a cardiac lineage, and generate cardiomoycytes [, ]. However, BMPs have also exhibited biphasic activity and must be expressed and inhibited at appropriate intervals []. For example, the endogenous BMP inhibitor Noggin, when in use with mESCs, has been seen to increase cardiomyogenesis. Similarly, when a BMP small molecule inhibitor was used within the first 24 hours of culture, it robustly increased cardiomyogenesis and reduced differentiation into endothelial and smooth muscle lineages []. Conversely, this BMP inhibition must be removed in later differentiation steps as BMPs have also been shown to upregulate SMAD signaling and MAP3K7 signaling for proper heart development [, ]. The role of FGF, however, is less defined. While studies have suggested a synergistic partnership between members of the FGF and BMP families to promote heart induction during development, the precise pathway and interaction remains unclear [, ].

Text mining of the figure suggests these Homo sapiens genes: NODAL, ATF2, GATA4
